ZBTB44: innate immunity interactions
Curated in InnateDB. Organism: Homo sapiens.

ZBTB44 interacts with DCAF16 (physical association). anti bait coimmunoprecipitation, epithelial cell, embryonic kidney cell line, PMID 26186194
ZBTB44 interacts with KLHL21 (physical association). anti bait coimmunoprecipitation, epithelial cell, embryonic kidney cell line, PMID 26186194
ZBTB44 interacts with NAE1 (physical association). anti bait coimmunoprecipitation, epithelial cell, embryonic kidney cell line, PMID 26186194
ZBTB44 interacts with UBA3 (physical association). anti bait coimmunoprecipitation, epithelial cell, embryonic kidney cell line, PMID 26186194